13 reactions in ModelSEED biochemistry, ordered through shared intermediates.

1. rxn01088 | UDP-glucose:N-acylsphingosine D-glucosyltransferase | UDP-glucose + Ceramide <=> UDP + H+ + Glucocerebroside | EC 2.4.1.80
2. rxn44259 | unnamed reaction | Glucocerebroside + UDP-D-galactopyranose <=> UDP + H+ + Lactosyl-Ceramides | EC 2.4.1.274
3. rxn17579 | UDP-galactose:lactosylceramide 4II-alpha-D-galactosyltransferase | UDP-galactose + Lactosyl-Ceramides <=> UDP + H+ + Trihexosylceramide | EC 2.4.1.228
4. rxn03905 | UDP-N-Acetyl-D-galactosamine:D-galactosyl-1,4-D-galactosyl-1,4--D-glucosylceramide beta-N-acetyl-D-galactosaminyltransferase | UDP-N-acetyl-D-galactosamine + Trihexosylceramide <=> UDP + H+ + Globoside | EC 2.4.1.79
5. rxn02920 | UDP-N-acetyl-D-galactosamine:N-acetyl-D-galactosaminyl-1,3-D-galactosyl-1,4-D-galactosyl-1,4-D-glucosylceramide alpha-N-acetylgalactosaminyltransferase | UDP-N-acetyl-D-galactosamine + Globoside <=> UDP + H+ + Forssman hapten | EC 2.4.1.88
6. rxn19284 | glucosylceramide synthase | H+ + Ceramides + UDP-GLUCOSE <=> UDP + Glucosyl-Ceramides | EC 2.4.1.80
7. rxn22401 | UDP-Gal:glucosylceramide beta1->4galactosyltransferase | UDP-galactose + Glucosyl-Cermaides <=> UDP + H+ + Lactosyl-Ceramides | EC 2.4.1.274
8. rxn46504 | unnamed reaction | Lactosyl-Ceramides + UDP-D-galactopyranose <=> UDP + H+ + Trihexosylceramide | EC 2.4.1.228
9. rxn44647 | unnamed reaction | Trihexosylceramide + UDP-GalNAc <=> UDP + H+ + Globoside | EC 2.4.1.79
10. rxn42491 | unnamed reaction | Globoside + UDP-GalNAc <=> UDP + H+ + Forssman hapten | EC 2.4.1.88
11. rxn41864 | unnamed reaction | GDP-beta-L-fucose + SSEA3 <=> GDP + H+ + Globo-H
12. rxn46852 | unnamed reaction | CMP-N-acetylneuraminate + SSEA3 <=> CMP + H+ + SSEA4
13. rxn47794 | unnamed reaction | Globoside + UDP-D-galactopyranose <=> UDP + H+ + SSEA3

The MetaCyc pathway above is globo-series glycosphingolipids biosynthesis.
Classes: Sphingolipid Biosynthesis; Fatty Acid and Lipid Biosynthesis
Contained in: superpathway of glycosphingolipids biosynthesis